Schematic representation of heparin/heparan sulfate biosynthetic pathway
Synthetic oligosaccharide libraries and microarray technology: a powerful combination for the success of the current glycosaminoglycan interactomics. Vitor H. Pomin, et al. ChemMedChem. ;13(7):648-661. PMC5895483, Figure 2

Schematic representation of heparin/heparan sulfate biosynthetic pathway. In the elongation stage, polymerization of the heparin/heparan sulfate chains is made by activities of polymerases (α-UDP-GlcNAc-glycosyltransferase and α-UDP-GlcA-glycosyltransferase) and thereafter by N-deacetylase/N-sulfotransferase (NDST) combined with the sulfate donor PAPS (3′-phosphoadenosine 5′-phosphosulfate). This process starts on a tetrasacchaide primer attached to a serine residue in the protein core. In the modification stage, C5-Epi (epimerase), 2-OST, 6-OST, and 3-OST (2-, 6- and 3-O-sulfotransferases) catalyze respectively the conversion of GlcA into IdoA, 2-sulfation at the IdoA, 6-sulfation at the GlcNS, and 3-sulfation at the GlcNS6S units. Heparin/heparan sulfate bears the same machinery of biosynthesis, varying only at the extensions of the reactions: heparin is much more processed than heparan sulfate.
